Dimetridazole (INN)
KEGG drug D07855
Also called: Alazol [veterinary] (TN)

[Properties]
Formula: C5H7N3O2
Exact mass: 141.0538
Mol weight: 141.13

[Efficacy]
Antiprotozoal (veterinary)

[Class]
Antiparasitic
DG01884  Imidazole antiprotozoal

[Classification]
Drug groups > Antiparasitic > DG01884  Imidazole antiprotozoal

[Cross-references]
CAS: 551-92-8
PubChem: 96024551
LigandBox: D07855
NIKKAJI: J4.401F
